Psmd14 (MGI:MGI:1913284)
Organism: Mus musculus
Type: Gene Ontology causal activity model

Annotated activities:
- Psmd14 has endopeptidase activity [sequence similarity: PMID 9727008]
- Psmd14 has protein binding; input Zfand2a; occurs in fibroblast [physical interaction: PMID 16973439]
Other statements:
- Psmd14 (part of proteasome complex (part of fibroblast)) [direct assay: PMID 16973439]
- Psmd14 (part of proteasome complex) [sequence similarity: PMID 9727008]